A human gene variant entry

## Variations
  mutations; OmimVar: 608429

## Networks
  Glycosaminoglycan biosynthesis (nt06029)

## Diseases
  Ehlers-Danlos syndrome musculocontractural type (H02246)

Name of this variant: CHST14 mutation
KEGG variant 113189v1, Homo sapiens
Type: Loss of function
Gene: CHST14  carbohydrate sulfotransferase 14

## References
  Janecke AR et al. The phenotype of the musculocontractural type of Ehlers-Danlos syndrome due to CHST14 mutations. Am J Med Genet A 170A:103-15 (2016) doi:10.1002/ajmg.a.37383
